Crosstalk between the circadian clock and heat stress-responsive pathways
The intersection between circadian and heat-responsive regulatory networks controls plant responses to increasing temperatures. Kanjana Laosuntisuk, et al. Biochem Soc Trans. 2022 Jun 30;50(3):1151-1165. PMC9246330, F2

The diagram of circadian oscillation (top) was adapted from []. The colors of the clock components represent their expression level in response to elevated temperatures from Grinevich et al. [], and Blair et al. []. Increased expression is shown in orange and decreased expression in light blue. The heat stress-responsive pathway (bottom) was adapted from []. The diagram includes only HSFs with known variation in basal expression between times of day in Grinevich et al. []. Colors indicate whether HSFs are targeted by the clock proteins based on the ChIP-Seq data []. Direct targets of circadian components are shown in dark pink, and light purple means they are not the direct targets. For both sections, the shapes of the text box represent their expression peaks under normal temperature. Ovals, trapezoids, and parallelogram mean high expression in the morning, afternoon, and evening, respectively. Rectangles mean no difference in expression between dawn and dusk. Solid lines indicate that the regulation occurs via transcriptional activation or repression. Dashed lines indicate regulation via post-translational modification. Thin dotted lines represent the regulation through a chaperone function. Thick dotted lines indicate that the regulatory mechanisms are unknown. The figure was created with BioRender.com.

Automatic matches of the figure's words to Homo sapiens gene names (unchecked): CCA1, PRR7, PRR5, PRR9, ELF3, ELF4
